Bloc1s2 (MGI:MGI:1920939)
Organism: Mus musculus
Type: Gene Ontology causal activity model

Annotated activities:
- Bloc1s2 has protein binding; input Bloc1s3 [physical interaction: PMID 15102850]
- Bloc1s2 has protein binding; input Snapin [physical interaction: PMID 15102850]
- Bloc1s2 has protein binding; input Bloc1s1 [physical interaction: PMID 15102850]
Other statements:
- Bloc1s2 (located in cytosol (part of liver)) [direct assay: PMID 15102850]
- Bloc1s2 (part of BLOC-1 complex) [direct assay: PMID 15102850]